MNXR187891: reaction in the MetaNetX namespace

Reaction: phytol (MNXM2712) + Chlorophyllides (MNXM735410) = Chlorophylls (MNXM735401) + H2O (WATER)
Not balanced or not checked.

The same reaction in each source database:
- ModelSEED rxn48256: H2O + Chlorophylls = Phytol + Chlorophyllides
